Pathway figure: Signal transduction by flagellin in mammalian cells
Paper: Bacterial flagellin—a potent immunomodulatory agent. Irshad A Hajam, et al. Exp Mol Med. 2017 Sep;49(9):e373. PMC5628280, Figure 1
Automatic matches of the figure's words to Homo sapiens gene names (unchecked): TLR5, TLR4, TRAF6, NLRC4, IL16, IL1B, CCL20

Caption: Signal transduction by flagellin in mammalian cells. Immune cells respond to extracellular monomeric flagellin through either TLR5 homodimer or heterodimer complexes, resulting in the transcription of a variety of genes that are important for the proper stimulation of immune cells. Signaling through TLR5 occurs through a MyD88-dependent adapter molecule that passes the signal to the MAPK and IkB cascades via IRAK, TRAF6 and TAK1. The MAPK and IkB cascades result in the induction of transcription factors AP-1 and NF-kB, respectively. These two transcription factors induce a variety of genes involved in innate and adaptive immunity. Signaling through TLR5/TLR4 is MyD88-independent and occurs via the IRF3 pathway, which results in the production of IFN-β. Subsequently, IFN-β induces iNOS gene transcription through the activation of STAT1, which culminates in the production of NO. However, when intracellular flagellin is introduced into the host cell cytoplasm via the type III secretory system by some bacteria, it is detected by NLRC4, which culminates in the secretion of IL-1 β via active caspase-1. AP-1, Activator protein-1; GRO, growth-related oncogene; hBD, human beta defensins; IRF3, interferon response factor 3; IRAK, IL-1 receptor associated kinase; LRR, leucine-rich repeats; MAPK, mitogen-activated protein kinase; MCP, monocyte chemoattractant protein; MIP, macrophage inflammatory protein; MyD88, myeloid differentiation factor 88; NBD, nucleotide-binding domain; NF-κB, nuclear factor ‘kappa-light-chain-enhancer’ of activated B cells; PYR, pyrin domain; TAK1, transforming growth factor-beta-activated kinase 1; TBK1. TANK-binding-kinase-1; TLR, Toll-like receptor; TRAF6, TNF receptor associated factor 6; TRIF, TIR domain containing adapter inducing interferon-β STAT1, signal transducer and activator of transcription 1.
